Pathway: protein lipoylation via endogenous pathway
Organism: Leptospira biflexa serovar Patoc (strain Patoc 1 / Ames)

Class: Protein modification

Sub-pathway: protein N(6)-(lipoyl)lysine from octanoyl-[acyl-carrier-protein]
Step 2 of 2: Lipoyl synthase, gene lipA (LBF_1409), UniProt B0SGV6, EC 2.8.1.8
  [[Fe-S] cluster scaffold protein carrying a second [4Fe-4S](2+) cluster] + N(6)-octanoyl-L-lysyl-[protein] + 2 oxidized [2Fe-2S]-[ferredoxin] + 2 S-adenosyl-L-methionine + 4 H(+) = [[Fe-S] cluster scaffold protein] + N(6)-[(R)-dihydrolipoyl]-L-lysyl-[protein] + 4 Fe(3+) + 2 hydrogen sulfide + 2 5'-deoxyadenosine + 2 L-methionine + 2 reduced [2Fe-2S]-[ferredoxin] [RHEA:16585]
  Cofactors: [4Fe-4S] cluster
  Location: Cytoplasm
  Function: Catalyzes the radical-mediated insertion of two sulfur atoms into the C-6 and C-8 positions of the octanoyl moiety bound to the lipoyl domains of lipoate-dependent enzymes, thereby converting the octanoylated domains into lipoylated derivatives.
  Evidence for the pathway: by sequence model
